MNXR179399: RXN-1062

Reaction: 16-hydroxyhexadecanoate + O2 + NADPH = NADP(+) + 10,16-Dihydroxyhexadecanoic acid
Not balanced or not checked.

The same reaction in each source database:
- ModelSEED rxn30770 (RXN-1062; reac_625): NADPH + O2 + 16-Hydroxypalmitate = NADP + 10,16-Dihydroxyhexadecanoic acid
